Cad (MGI:MGI:1916969)
Organism: Mus musculus
Type: Gene Ontology causal activity model

Annotated activities:
- Cad has ATP binding [sequence orthology: GO_REF:0000008]
- Cad has UTP binding [sequence orthology: GO_REF:0000008]
- Cad has aspartate carbamoyltransferase activity [sequence orthology: GO_REF:0000008]
- Cad has carbamoyl-phosphate synthase (glutamine-hydrolyzing) activity [sequence orthology: GO_REF:0000008]
- Cad has dihydroorotase activity [sequence orthology: GO_REF:0000008]
- Cad acts causally upstream of or within peptidyl-threonine phosphorylation [sequence orthology: GO_REF:0000008]
- Cad acts causally upstream of or within protein autophosphorylation [sequence orthology: GO_REF:0000008]
- Cad acts causally upstream of or within 'de novo' pyrimidine nucleobase biosynthetic process [sequence orthology: GO_REF:0000008]
- Cad has protein kinase activity [sequence orthology: GO_REF:0000008]
Other statements:
- Cad (located in cytoplasm) [sequence orthology: GO_REF:0000008]
- Cad (located in cytosol) [sequence orthology: GO_REF:0000008]
- Cad (located in nucleus) [sequence orthology: GO_REF:0000008]